Organism: Pseudomonas aeruginosa PAO1
Location: Cytoplasmic
General function: metabolic process
Specific function: CoA-transferase activity

Protein: probable CoA transferase, subunit B (PA0227); also called pcaJ